Organism: Mus musculus
Assembly: Heterotetramer

Components:
1. iron(3+) (CHEBI:29034), 1 copy
2. zinc(2+) (CHEBI:29105), 1 copy
3. calcium(2+) (CHEBI:29108), 8 copies
4. Akap5 (A-kinase anchor protein 5, UniProt D3YVF0), 1 copy
5. UniProt P62204, 1 copy
6. Ppp3ca (Protein phosphatase 3 catalytic subunit alpha, UniProt P63328), 1 copy
7. Ppp3r1 (Calcineurin subunit B type 1, UniProt Q63810), 1 copy

EC: 3.1.3.16
Rhea reactions: RHEA:47004, RHEA:20629
PDB structures: 4orb
Evidence: biological system reconstruction evidence based on inference from background scientific knowledge used in manual assertion (ECO:0005547)
References: PMID 11015619

Complex: Calcineurin-Calmodulin-AKAP5 complex, alpha-R1 variant
Complex Portal accession: CPX-881
Also called: Akap5:Calm1:Ppp3ca:Ppp3r1; Akap5:Calm2:Ppp3ca:Ppp3r1; Akap5:Calm3:Ppp3ca:Ppp3r1; Calcineurin - AKAP79 complex; CN - AKAP5 complex, alpha variant; PP2B - AKAP5 complex, alpha variant

Calcium-dependent, calmodulin-stimulated protein phosphatase calcineurin in complex with plasma-membrane anchor protein Akap5. Calcineurin is important for cardiac development and pathophysiology, for nervous-system development and for some of the plastic changes in neurons that are believed to underlie learning and memory. Akap5 recruits calcineurin to the vicinity of L-type Ca2+ channels for their activation by elevated Ca2+ entering the cell. Akap5 balances the opposing effects of calcineurin and protein kinase A (PKA) (P05132) on neuronal voltage-gated L-type Ca2+ channels and coordinates the activities of calcineurin, PKA and PKC on a number of other channels and receptors. Despite its atypical PxIxIT calcineurin-recognition motif that confers stronger binding affinity by calcineurin than other substrates, it allows for effective disengagement of calcineurin to couple channel activation with downstream signaling events. The calcineurin-Akap5 complex has been shown to promote NFAT signaling.

Properties: Calcineurin is a heterodimer consisting of calcineurin A (Ppp3ca) and calcineurin B (Ppp3r1) subunits. Binding of Akap5 occurs along beta-strand 14 of the calcineurin A subunit.

Gene Ontology: cytosol (GO:0005829); ion channel binding (GO:0044325); positive regulation of calcium ion import across plasma membrane (GO:1905665); positive regulation of calcineurin-NFAT signaling cascade (GO:0070886); calmodulin-dependent protein phosphatase activity (GO:0033192)